Target: PRPS1
Organism: Homo sapiens
Identifier: P60891
Protein name: Ribose-phosphate pyrophosphokinase 1

Regulation collected from pathway and interaction resources:
- KHK (Ketohexokinase) activates PRPS1 [DIP, SIGNOR; PMID 27088854, 29074724]
- CDK1 (Cyclin-dependent kinase 1) activates PRPS1 [PhosphoSite, SIGNOR; PMID 31253668]
- LATS1 (Serine/threonine-protein kinase LATS1) inhibits PRPS1 [SIGNOR; PMID 34465890]
- LATS2 (Serine/threonine-protein kinase LATS2) inhibits PRPS1 [SIGNOR; PMID 34465890]
- PRKAA1 (5'-AMP-activated protein kinase catalytic subunit alpha-1) inhibits PRPS1 [PhosphoSite, SIGNOR, iPTMnet; PMID 29074724]
- PRKAA1+PRKAA2+PRKAB1+PRKAB2+PRKAG1+PRKAG2+PRKAG3 complex inhibits PRPS1 [SIGNOR; PMID 29074724]
- PRKAG2 (5'-AMP-activated protein kinase subunit gamma-2) acts on PRPS1 [SIGNOR; PMID 29074724]
- TBK1 (Serine/threonine-protein kinase TBK1) activates PRPS1 [SIGNOR; PMID 34343500]
- AR (Androgen receptor) induces transcription of PRPS1 [DoRothEA-A, DoRothEA-reviews, HTRIdb, DoRothEA confidence A; PMID 17721441, 20610535]
- PPARG (Peroxisome proliferator-activated receptor gamma) induces transcription of PRPS1 [ExTRI, NTNU.Curated; PMID 24164426]
- Small molecules without a cited paper, each acts on PRPS1: 2723601, 667490 [CancerDrugsDB]
- Phosphorylation at Ser103 by CDK1 [PhosphoSite, SIGNOR; PMID 31253668]
- Phosphorylation at Ser180 by PRKAG2 [PhosphoSite, SIGNOR; PMID 29074724]; PRKAG1 [PhosphoSite, SIGNOR; PMID 29074724]; PRKAG3 [PhosphoSite, SIGNOR; PMID 29074724]; PRKAA1 [PhosphoSite, SIGNOR; PMID 29074724]; PRKAB1 [PhosphoSite, SIGNOR; PMID 29074724]; PRKAB2 [PhosphoSite, SIGNOR; PMID 29074724]; PRKAA2 [PhosphoSite, SIGNOR; PMID 29074724]
- Phosphorylation at Thr225 by KHK [SIGNOR; PMID 29074724]
- Phosphorylation at Thr228 by TBK1 [PhosphoSite, SIGNOR; PMID 34343500]
- Phosphorylation at Ser285 by LATS2 [PhosphoSite, SIGNOR; PMID 34465890]; LATS1 [PhosphoSite, SIGNOR; PMID 34465890]
- Binding partners, no direction known: GORASP2 [HPRD, HuRI, IntAct, SPIKE; PMID 16189514, 29892012, 31515488, 32296183, 16713569]; PRPS1 [HINT, HPRD, HuRI, IntAct; PMID 16939420, 23509005, 25502805, 25781187, 25910212, 36747094, 16189514, 25416956, 31515488, 32296183]; PRPS2 [HINT, IntAct; PMID 25910212, 26496610, 33961781, 25416956, 31515488, 32814053]; PRPSAP1 [HINT, HPRD, HuRI, IntAct, SPIKE; PMID 25910212, 33961781, 9366267, 16189514, 25416956, 31515488, 32296183]; PRPSAP2 [HINT, HuRI, IntAct; PMID 26496610, 33961781, 32296183]; SPG21 [HPRD, HuRI, IntAct, SPIKE; PMID 16189514, 25416956, 31515488, 32296183]

Intercellular roles and location: intracellular